MNXR103699: RE2563

Reaction: (5Z,8Z,11Z,14Z)-eicosatetraenoate + H(+) + glycerol = 2-(5Z,8Z,11Z,14Z-eicosatetraenoyl)-glycerol + H2O
Mass and charge balanced.
Compounds:
- (5Z,8Z,11Z,14Z)-eicosatetraenoate (MNXM1107770; chebi:32395), C20H31O2, charge -1, SMILES CCCCC/C=C\C/C=C\C/C=C\C/C=C\CCCC(=O)[O-]
- H(+) (MNXM1; mnx:PROTON), H, charge 1, SMILES [H+]
- glycerol (MNXM89612; chebi:17754), C3H8O3, charge 0, SMILES OCC(O)CO
- 2-(5Z,8Z,11Z,14Z-eicosatetraenoyl)-glycerol (MNXM1167; chebi:52392), C23H38O4, charge 0, SMILES CCCCC/C=C\C/C=C\C/C=C\C/C=C\CCCC(=O)OC(CO)CO
- H2O (WATER; mnx:WATER), H2O, charge 0, SMILES [H]O[H]
EC numbers: 3.1.1.23 (acylglycerol lipase)

The same reaction in each source database:
- BiGG RE2563C (RE2563): Glycerol + H+ + Arachidonic acid = H2O H2O + 2-Arachidonoylglycerol
- MetaCyc RXN-18935: 2-arachidonoylglycerol + H2O => glycerol + arachidonate + H+
- Rhea 26132: 2-(5Z,8Z,11Z,14Z-eicosatetraenoyl)-glycerol + H2O = glycerol + (5Z,8Z,11Z,14Z)-eicosatetraenoate + H(+)
- SABIO-RK 14931: H2O + 2-Arachidonoylglycerol = Glycerol + Arachidonate
- ModelSEED rxn44847: H2O + 2-Arachidonoylglycerol = H+ + Glycerol + Arachidonate
- VMH RE2563C: Water + 2-Arachidonoylglycerol => h + arachidonate + Glycerol
